TNKS and RNF146 inhibit RIPK1-dependent necroptosis (Human).
GO-CAM causal activity model. Organism: Homo sapiens.
Gene products: MLKL, RIPK1, RIPK3, RNF146, TAX1BP1, TNKS

Activities in causal order:
1. protein-macromolecule adaptor activity, enabled by TAX1BP1 [sequence similarity: GO_REF:0000024]
   input: TNKS [GO_REF:0000024]; RIPK1 [GO_REF:0000024]
   part of: negative regulation of necroptotic process [GO_REF:0000024]
   directly positively regulates (+) step 2 (TNKS NAD+ poly-ADP-ribosyltransferase activity) [sequence similarity: GO_REF:0000024]
2. NAD+ poly-ADP-ribosyltransferase activity, enabled by TNKS [sequence similarity: GO_REF:0000024]
   input: RIPK1 [GO_REF:0000024]
   part of: negative regulation of necroptotic process [GO_REF:0000024]
   provides input for step 3 (RNF146 ubiquitin protein ligase activity) [sequence similarity: GO_REF:0000024]
3. ubiquitin protein ligase activity, enabled by RNF146 [sequence similarity: GO_REF:0000024]
   input: RIPK1 [GO_REF:0000024]
   part of: proteasome-mediated ubiquitin-dependent protein catabolic process (part of negative regulation of necroptotic process) [GO_REF:0000024]
   directly negatively regulates (-) step 4 (RIPK1 protein serine/threonine kinase activity) [sequence similarity: GO_REF:0000024]
4. protein serine/threonine kinase activity, enabled by RIPK1 [direct assay: PMID 22817896]
   input: RIPK3 [PMID 22817896]
   occurs in: cytoplasm [GO_REF:0000024]
   part of: necroptotic signaling pathway [PMID 22817896]
   directly positively regulates (+) step 5 (RIPK3 protein serine/threonine kinase activity) [direct assay: PMID 22817896]
5. protein serine/threonine kinase activity, enabled by RIPK3 [direct assay: PMID 37884510]
   input: MLKL [PMID 37884510]
   occurs in: cytosol [PMID 22265413]
   part of: necroptotic signaling pathway [PMID 37884510]